Ortholog: uncharacterized protein
KEGG ortholog K09958

[Genes in model organisms]
  Pseudomonas aeruginosa PAO1: PA5395
  Synechocystis sp. PCC 6803: sll0781
